Thiamine metabolism in Plasmodium vivax Sal-1
Subsystem of iAM_Pv461, a genome-scale metabolic model of Plasmodium vivax Sal-1. It holds 2 reactions and 2 genes.
The model file names no subsystems; reactions are grouped by the subsystem or pathway that their identifiers have in BiGG, VMH, KEGG or MetaCyc, so a group may be only a fragment of its pathway.

1. Thiamin phosphatase, EC 3.1.3.2
   H2O + Thiamin monophosphate -> Phosphate + Thiamin  (cytosol)
   Genes: PVX_122960

2. Thiamine diphosphokinase, EC 2.7.6.2
   ATP + Thiamin -> AMP + H+ + Thiamine diphosphate  (cytosol)
   Genes: PVX_099630